ZNF266 (zinc finger protein 266)
Homo sapiens, CollecTRI

Content: signed transcription factor to target gene interactions collected from curated and text-mined resources

Targets with no sign in the literature, counted as activated by default (2):
- KIT (KIT proto-oncogene, receptor tyrosine kinase): ExTRI; PMID 24180487
- ZNF266 (zinc finger protein 266): ExTRI; PMID 21468593
